# VAM1-VELI1 complex

Organism: Homo sapiens
Source: CORUM
Cell line: epithelium, nervous tissue
Purification: pull down
Reference: PMID 11311936

VAM-1 may function by promoting the assembly of a Veli-1 containing protein complex in neuronal as well as epithelial cells (PMID:11311936).

Subunits (2):
- LIN7A (lin-7 cell polarity scaffold A): Protein lin-7 homolog A
- PALS2 (protein associated with LIN7 2, MAGUK p55 family member): Protein PALS2

Functions: protein-containing complex assembly
